RHEA:67376: glycyl-L-histidine + H2O = L-histidine + glycine

Participants:
- glycyl-L-histidine [Gly-His zwitterion]: CHEBI:169956; formula C8H12N4O3, charge 0; SMILES [NH3+]CC(=O)N[C@@H](Cc1c[nH]cn1)C(=O)[O-]
- H2O [water]: CHEBI:15377; formula H2O, charge 0; SMILES O
- L-histidine [L-histidine zwitterion]: CHEBI:57595; formula C6H9N3O2, charge 0; SMILES [NH3+][C@@H](Cc1c[nH]cn1)C(=O)[O-]
- glycine [glycine zwitterion]: CHEBI:57305; formula C2H5NO2, charge 0; SMILES [NH3+]CC(=O)[O-]
Reaction SMILES (left to right): [NH3+]CC(=O)N[C@@H](CC1=CNC=N1)C(=O)[O-].[H]O[H]>>[NH3+][C@@H](CC1=CNC=N1)C(=O)[O-].[NH3+]CC(=O)[O-]
Status: approved, chemically balanced.
Specific form of: an L-aminoacyl-L-amino acid + H2O = 2 an L-alpha-amino acid (RHEA:48940)

Enzymes curated in Swiss-Prot (1 proteins, 1 organisms):
- Homo sapiens (Human): CNDP1, Beta-Ala-His dipeptidase (Q96KN2; physiological direction left-to-right; experimental; PMID:12473676)

Literature: PMID:12473676
